MNXR189782: Acetyl-CoA:enzyme N6-(dihydrolipoyl)lysine S-acetyltransferase Glycolysis / Gluconeogenesis / Alanine and aspartate metabolism / Pyruvate metabolism

Reaction: acetyl-CoA (MNXM1104266) + (R)-dihydrolipoamide (MNXM1277) = CoA (MNXM727276) + (R)-S(6)-acetyldihydrolipoamide (MNXM730605)
Mass and charge balanced.
Compounds:
- acetyl-CoA (MNXM1104266; chebi:57288), C23H34N7O17P3S, charge -4, SMILES CC(=O)SCCNC(=O)CCNC(=O)[C@H](O)C(C)(C)COP(=O)([O-])OP(=O)([O-])OC[C@H]1O[C@@H](N2C=NC3=C2N=CN=C3N)[C@H](O)[C@@H]1OP(=O)([O-])[O-]
- (R)-dihydrolipoamide (MNXM1277; chebi:43711), C8H17NOS2, charge 0, SMILES NC(=O)CCCC[C@@H](S)CCS
- CoA (MNXM727276; chebi:57287), C21H32N7O16P3S, charge -4, SMILES CC(C)(COP(=O)([O-])OP(=O)([O-])OC[C@H]1O[C@@H](N2C=NC3=C2N=CN=C3N)[C@H](O)[C@@H]1OP(=O)([O-])[O-])[C@@H](O)C(=O)NCCC(=O)NCCS
- (R)-S(6)-acetyldihydrolipoamide (MNXM730605; chebi:83096), C10H19NO2S2, charge 0, SMILES CC(=O)S[C@@H](CCS)CCCCC(N)=O
EC numbers: 2.3.1.12 (dihydrolipoyllysine-residue acetyltransferase); 2.3.1.168 (dihydrolipoyllysine-residue (2-methylpropanoyl)transferase)

The same reaction in each source database:
- BiGG r0555 (Acetyl-CoA:enzyme N6-(dihydrolipoyl)lysine S-acetyltransferase Glycolysis / Gluconeogenesis / Alanine and aspartate metabolism / Pyruvate metabolism): Acetyl-CoA + Dihydrolipoamide C8H17NOS2 = Coenzyme A + S-Acetyldihydrolipoamide
- MetaCyc DIHYDLIPACETRANS-RXN: acetyl-CoA + dihydrolipoamide => coenzyme A + S-acetyldihydrolipoamide
- Rhea 33151: (R)-dihydrolipoamide + acetyl-CoA = (R)-S(6)-acetyldihydrolipoamide + CoA
- SABIO-RK 59: Acetyl-CoA + Dihydrolipoamide = Coenzyme A + S-Acetyldihydrolipoamide
- ModelSEED rxn01871 (acetyl-CoA:enzyme N6-(dihydrolipoyl)lysine S-acetyltransferase; Dihydrolipoyllysine-residue acetyltransferase component of pyruvate dehydrogenase complex; R02569; dihydrolipoamide acetyltransferase component of PDH complex; pyruvate dehydrogenase (dihydrolipoamide acetyltransferase); pyruvate dehydrogenase (dihydrolipoamide) reversible): Acetyl-CoA + Dihydrolipoamide = CoA + S-Acetyldihydrolipoamide
- ModelSEED rxn19485 (DIHYDLIPACETRANS-RXN.c; Dihydrolipoyllysine-residue acetyltransferase component of pyruvate dehydrogenase complex; acetyl-CoA:enzyme N6-(dihydrolipoyl)lysine S-acetyltransferase; dihydrolipoamide acetyltransferase component of PDH complex; pyruvate dehydrogenase (dihydrolipoamide acetyltransferase); pyruvate dehydrogenase (dihydrolipoamide) reversible): Acetyl-CoA + Dihydrolipoamide = CoA + S-Acetyldihydrolipoamide
- ModelSEED rxn30149 (Dihydrolipoyllysine-residue acetyltransferase component of pyruvate dehydrogenase complex, mitochondrial; Dihydrolipoyllysine-residue acetyltransferase component of pyruvate dehydrogenase complex; LAT1; acetyl-CoA:enzyme N6-(dihydrolipoyl)lysine S-acetyltransferase; dihydrolipoamide acetyltransferase component of PDH complex; pyruvate dehydrogenase (dihydrolipoamide acetyltransferase); pyruvate dehydrogenase (dihydrolipoamide) reversible): Acetyl-CoA + Dihydrolipoamide = CoA + S-Acetyldihydrolipoamide
- ModelSEED rxn34255 (pyruvate dehydrogenase (dihydrolipoamide acetyltransferase); Dihydrolipoyllysine-residue acetyltransferase component of pyruvate dehydrogenase complex; R_PDHe2hr; acetyl-CoA:enzyme N6-(dihydrolipoyl)lysine S-acetyltransferase; dihydrolipoamide acetyltransferase component of PDH complex; pyruvate dehydrogenase (dihydrolipoamide) reversible): CoA + S-Acetyldihydrolipoamide = Acetyl-CoA + Dihydrolipoamide
- ModelSEED rxn38077 (DIHYDLIPACETRANS-RXN.e; Dihydrolipoyllysine-residue acetyltransferase component of pyruvate dehydrogenase complex; acetyl-CoA:enzyme N6-(dihydrolipoyl)lysine S-acetyltransferase; dihydrolipoamide acetyltransferase component of PDH complex; pyruvate dehydrogenase (dihydrolipoamide acetyltransferase); pyruvate dehydrogenase (dihydrolipoamide) reversible): Acetyl-CoA + Dihydrolipoamide = CoA + S-Acetyldihydrolipoamide
- VMH PDHbr: Coenzyme A + S-Acetyldihydrolipoamide => Acetyl-CoA + dihydrolipoamide
- VMH r0555: Coenzyme A + S-Acetyldihydrolipoamide => Acetyl-CoA + dihydrolipoamide
